Phospholipid metabolism in Citrobacter koseri (strain ATCC BAA-895 / CDC 4225-83 / SGSC4696)

Class: Lipid metabolism

Member: Phosphate acyltransferase, gene plsX (CKO_01968), UniProt A8AHY2, EC 2.3.1.274
  a fatty acyl-[ACP] + phosphate = an acyl phosphate + holo-[ACP] [RHEA:42292]
  Location: Cytoplasm
  Function: Catalyzes the reversible formation of acyl-phosphate (acyl-PO(4)) from acyl-[acyl-carrier-protein] (acyl-ACP). This enzyme utilizes acyl-ACP as fatty acyl donor, but not acyl-CoA.
  Evidence for the pathway: by sequence model
Member: Glycerol-3-phosphate acyltransferase, gene plsY (CKO_04449), UniProt A8APU2, EC 2.3.1.275
  an acyl phosphate + sn-glycerol 3-phosphate = a 1-acyl-sn-glycero-3-phosphate + phosphate [RHEA:34075]
  Location: Cell inner membrane; Multi-pass membrane protein
  Function: Catalyzes the transfer of an acyl group from acyl-phosphate (acyl-PO(4)) to glycerol-3-phosphate (G3P) to form lysophosphatidic acid (LPA). This enzyme utilizes acyl-phosphate as fatty acyl donor, but not acyl-CoA or acyl-ACP.
  Evidence for the pathway: by sequence model
